Chlorodiphenyl (54% Chlorine)
Macaca mulatta, Comparative Toxicogenomics Database, MeSH D020111

Chlorodiphenyl (54% Chlorine) results in increased expression of mRNA:
- CYP1A1, CYP1A2 (PMID 16049271)

Interactions in context:
- Chlorodiphenyl (54% Chlorine) binds to and results in increased activity of AHR protein (PMID 16049271)
